A compound

Properties:
* Formula: C15H16N4O
* Exact mass: 268.1324
* Mol weight: 268.31

Name of this compound: Ripazepam
KEGG compound C19518

Comment:
* Same as: D05733

Cross-references:
* CAS: 26308-28-1
* PubChem: 124490190
